MNXR206847: reaction in the MetaNetX namespace

Reaction: Se-Adenosyl-L-selenohomocysteine [side 1] = Se-Adenosyl-L-selenohomocysteine [side 2]
Mass and charge balanced. Transport between compartments.
Compounds:
- Se-Adenosyl-L-selenohomocysteine (MNXM730741; sabiorkM:8066), C14H20N6O5Se, charge 0, SMILES NC1=C2N=CN([C@H]3O[C@H](C[Se]CCC(N)C(=O)O)[C@@H](O)[C@H]3O)C2=NC=N1

The same reaction in each source database:
- VMH SEAHCYStn: Se-Adenosylselenohomocysteine [cytosol] => Se-Adenosylselenohomocysteine [nucleus]
